L-cysteine biosynthesis VIII (Thermococcus kodakarensis) (MetaCyc pathway)

2 reactions in ModelSEED biochemistry, ordered through shared intermediates.

1. ADP + L-Serine <=> AMP + H+ + phosphoserine
  unnamed reaction, rxn47660; EC 2.7.1.bn; dG'0 -4.1 +/- 1.5 kcal/mol (dGPredictor)
2. H+ + H2S + phosphoserine <=> Phosphate + L-Cysteine
  O-phospho-L-serine:hydrogen-sulfide 2-amino-2-carboxyethyltransferase, rxn05035; EC 2.5.1.65

Classes: L-cysteine Biosynthesis; Proteinogenic Amino Acid Biosynthesis; Amino Acid Biosynthesis